Regulon: serC regulon
Organism: Caulobacter segnis ATCC 21756
Source: RegPrecise 3
Regulator type: RNA regulatory element
Size: 2 genes in 1 operons
Method: comparative genomics reconstruction; positions are relative to the first gene's start codon
Biological process: Serine biosynthesis
Regulator family: RF00517
Regulog: serC - Caulobacterales

Regulated operons:
Operon serC-serA
  Element: GGCGGGCCACGCCCT... at -58 (score 49)
  serC (Cseg_0704): Phosphoserine aminotransferase (EC 2.6.1.52)
  serA (Cseg_0705): D-3-phosphoglycerate dehydrogenase (EC 1.1.1.95)
